CTP biosynthesis via de novo pathway in Streptococcus pneumoniae serotype 4 (strain ATCC BAA-334 / TIGR4)

Class: Pyrimidine metabolism

Sub-pathway: UDP from UMP (UMPK route)
Step 1 of 1: Uridylate kinase, gene pyrH (SP_0944), UniProt Q97R83, EC 2.7.4.22
  UMP + ATP = UDP + ADP [RHEA:24400]
  Regulation: Allosterically activated by GTP. Inhibited by UTP, 5-bromo-UTP and 5-iodo-UTP.
  Location: Cytoplasm
  Function: Catalyzes the reversible phosphorylation of UMP to UDP, with ATP as the most efficient phosphate donor.

Sub-pathway: CTP from UDP
Step 2 of 2: CTP synthase, gene pyrG (SP_0494), UniProt Q97S93, EC 6.3.4.2
  UTP + L-glutamine + ATP + H2O = CTP + L-glutamate + ADP + phosphate + 2 H(+) [RHEA:26426]
  L-glutamine + H2O = L-glutamate + NH4(+) [RHEA:15889]
  UTP + NH4(+) + ATP = CTP + ADP + phosphate + 2 H(+) [RHEA:16597]
  Regulation: Allosterically activated by GTP, when glutamine is the substrate; GTP has no effect on the reaction when ammonia is the substrate. The allosteric effector GTP functions by stabilizing the protein conformation that binds the tetrahedral intermediate(s) formed during glutamine hydrolysis. Inhibited by the product CTP, via allosteric rather than competitive inhibition.
  Function: Catalyzes the ATP-dependent amination of UTP to CTP with either L-glutamine or ammonia as the source of nitrogen. Regulates intracellular CTP levels through interactions with the four ribonucleotide triphosphates.
  Evidence for the pathway: by sequence model
